synaptonemal complex central element protein 3
KEGG ortholog K19536
Symbol: SYCE3

[Functional classification]
  KEGG Orthology (KO) > Brite Hierarchies > Protein families: genetic information processing > Chromosome and associated proteins
  Chromosome and associated proteins > Eukaryotic type > Meiosis-specific proteins > Synaptonemal complex

[Genes in model organisms]
  Homo sapiens (human): SYCE3
  Mus musculus (house mouse): Syce3
  Rattus norvegicus (rat): Syce3
  Danio rerio (zebrafish): syce3

[Cross-references]
  GO: 0000795

[References]
  Schramm S et al. A novel mouse synaptonemal complex protein is essential for loading of central element proteins, recombination, and fertility. PLoS Genet 7:e1002088 (2011) doi:10.1371/journal.pgen.1002088
